EC 1.4.4.2, glycine dehydrogenase (decarboxylating) (SABIO-RK enzyme)
Other names: glycine:H-protein-lipoyllysine oxidoreductase (decarboxylating, acceptor-amino-methylating); P-protein; glycine decarboxylase; glycine-cleavage complex; glycine:lipoylprotein oxidoreductase (decarboxylating and acceptor-aminomethylating); protein P1
Class: Oxidoreductases > Acting on the CH-NH(2) group of donors > With a disulfide as acceptor

Reactions measured:
- Glycine + Lipoylprotein <-> CO2 + S-Aminomethyldihydrolipoylprotein
- Methylamine + GLDC <-> Enzyme-methylamine complex